Caption: EGFR-MAPK pathway model. Intracellular signalling pathway model derived from [] and [] and b) receptor trafficking and c) ligand trafficking on the cell surface.
Paper: From pathway to population – a multiscale model of juxtacrine EGFR-MAPK signalling. DC Walker, et al. BMC Syst Biol. 2008;2:102-102. PMC2651861, F1
Pathway figure: EGFR-MAPK pathway model
